# 7-dehydrocholesterol reductase (gene DHCR7, UniProt Q9UBM7, HMDBP00548, locus 11q13.4); also called 7-DHC reductase, Putative sterol reductase SR-2, Sterol Delta(7)-reductase

Organism: Homo sapiens
Type: enzyme
EC: 1.3.1.21
Location: Endoplasmic reticulum membrane; Multi-pass membrane protein
General function: Involved in 7-dehydrocholesterol reductase activity
Specific function: Production of cholesterol by reduction of C7-C8 double bond of 7-dehydrocholesterol (7-DHC).
Domains: ERG4_ERG24 (PF01222)

## Reactions
reaction R01451 (experimental data)
reaction R01456 (experimental data)
5-Dehydroavenasterol = Isofucosterol (experimental data; R07487)
5-Dehydroepisterol = 24-Methylenecholesterol (experimental data; R07492)

## Pathways
cholesterol biosynthesis; Steroid biosynthesis (map00100)

## Associated metabolites
7-Dehydrocholesterol (PMID 18285838); Cholesterol; 5-Dehydroepisterol; 24-Methylenecholesterol; 5-Dehydroavenasterol; Isofucosterol; NADP; NADPH; NAD; NADH; Hydrogen Ion

## Gene Ontology
Biological process: regulation of cell proliferation; post-embryonic development; cell differentiation; blood vessel development; lung development; cholesterol biosynthetic process; multicellular organism growth; regulation of cholesterol biosynthetic process
Cellular component: nuclear outer membrane; endoplasmic reticulum membrane; integral to membrane
Component: cell part; membrane
Molecular function: 7-dehydrocholesterol reductase activity

## References
PMID 15489334, PMID 19690332, PMID 18691976, PMID 19369195, PMID 9878250, PMID 19007248, PMID 9683613, PMID 9465114, PMID 9634533, PMID 9653161, PMID 10677299, PMID 10995508, PMID 11427181, PMID 11175299, PMID 12949967, PMID 15954111